Candidate Homo sapiens genes, from OCR of the figure and alias matching: PRKCH, RAC1, RHOG, PRKCG, PRKCI, PRKCE, WNT2, WNT16, PRKCZ, PRKCQ, WNT2B, WNT3, WNT4, WNT11, WNT1, WNT9A, WNT9B, WNT10A, WNT5A, WNT5B, WNT3A, WNT10B, PRKCA, PRKCB, PRKCD, RHOD, RHOA, RAC2, WNT6, WNT7B, MAPK8, RAC3, WNT8B, PRKD3, WNT8A, WNT7A, MAPK10, MAPK9

Caption: Model of the XPAPC signalling pathway. XPAPC stimulates Rho A, and JNK is activated via Rho A. In parallel, XPAPC inhibits Rac 1. Rho A and JNK activation is essential to control convergence, while inhibition of Rac 1 alone is not sufficient to mediate XPAPC function.
Paper: Paraxial protocadherin coordinates cell polarity during convergent extension via Rho A and JNK. Frank Unterseher, et al. EMBO J. 2004 Aug 18;23(16):3259-3269. PMC514506, F9
Pathway figure: Model of the XPAPC signalling pathway
